Organism: Homo sapiens
Source: GPCRdb, subfamily

Members (7):
1. ADGRG1, ADGRG2, ADGRG3, ADGRG4, ADGRG5, ADGRG6, ADGRG7

Category: ADGRG